Regulon: NorR regulon
Organism: Cupriavidus taiwanensis
Source: RegPrecise 3
Regulator type: Transcription factor
Regulation mode: activator (repressor)
Size: 3 genes in 2 operons
Method: comparative genomics reconstruction; positions are relative to the first gene's start codon
Biological process: Nitrosative stress response
Effector: Nitric oxide
Regulator family: Fis
Regulator locus tag: RALTA_B2089
Regulog: NorR - Ralstonia

Regulated operons:
Operon norR
  Sites: AAGGGTATTAACTACCCTA at -61 (score 4.9); CGCGGTACTAATTACCCTT at -35 (score 4.4)
  norR (RALTA_B2089): anaerobic nitric oxide reductase transcription regulator, Fis family
Operon norA-norB
  Sites: CATGGTGAAAAAAACCTCA at -155 (score 4.4); AAGGGTAATTAGTACCGCG at -136 (score 4.4); TAGGGTAGTTAATACCCTT at -110 (score 4.9)
  norA (RALTA_B2088): Nitric oxide-dependent regulator DnrN or NorA
  norB (RALTA_B2087): Nitric-oxide reductase (EC 1.7.99.7), quinol-dependent
